A KEGG ortholog group

Functional classification
- KEGG Orthology (KO) > Brite Hierarchies > Protein families: genetic information processing > DNA repair and recombination proteins
- Enzymes > 2. Transferases > 2.1  Transferring one-carbon groups > 2.1.1  Methyltransferases > 2.1.1.63  methylated-DNA---[protein]-cysteine S-methyltransferase
- DNA repair and recombination proteins > Eukaryotic type > SSBR (single strand breaks repair) > Direct repair
- DNA repair and recombination proteins > Prokaryotic type > SSBR (single strand breaks repair) > Direct repair

Name of this ortholog: methylated-DNA-[protein]-cysteine S-methyltransferase
KEGG ortholog K00567
Symbol: ogt, MGMT
EC: 2.1.1.63

Genes in model organisms
- Homo sapiens (human): MGMT
- Mus musculus (house mouse): Mgmt
- Caenorhabditis elegans (nematode): agt-1
- Saccharomyces cerevisiae (budding yeast): MGT1
- Escherichia coli K-12 MG1655: ogt
- Bacillus subtilis subsp. subtilis 168: ogt
- Rattus norvegicus (rat): Mgmt
- Danio rerio (zebrafish): mgmt
- Mycobacterium tuberculosis H37Rv: ogt
- Pseudomonas aeruginosa PAO1: ogt

Cross-references
- COG: COG0350
- GO: 0003908

References
- Morohoshi F and Munakata N. Multiple species of Bacillus subtilis DNA alkyltransferase involved in the adaptive response to simple alkylating agents. J Bacteriol 169:587-92 (1987) PMID:3100503
- Sassanfar M and Samson L. Identification and preliminary characterization of an O6-methylguanine DNA repair methyltransferase in the yeast Saccharomyces cerevisiae. J Biol Chem 265:20-5 (1990) PMID:2403555
- Hegi ME et al. Correlation of O6-methylguanine methyltransferase (MGMT) promoter methylation with clinical outcomes in glioblastoma and clinical strategies to modulate MGMT activity. J Clin Oncol 26:4189-99 (2008) doi:10.1200/JCO.2007.11.5964
